Pathway: 4-amino-4-deoxy-alpha-L-arabinose undecaprenyl phosphate biosynthesis
Organism: Pseudomonas fluorescens (strain SBW25)

Class: Glycolipid biosynthesis

Sub-pathway: 4-amino-4-deoxy-alpha-L-arabinose undecaprenyl phosphate from UDP-4-deoxy-4-formamido-beta-L-arabinose and undecaprenyl phosphate
Step 1 of 2: Undecaprenyl-phosphate 4-deoxy-4-formamido-L-arabinose transferase, gene arnC (PFLU_3042), UniProt C3KAD3, EC 2.4.2.53
  UDP-4-deoxy-4-formamido-beta-L-arabinose + di-trans,octa-cis-undecaprenyl phosphate = 4-deoxy-4-formamido-alpha-L-arabinopyranosyl di-trans,octa-cis-undecaprenyl phosphate + UDP [RHEA:27722]
  Location: Cell inner membrane; Multi-pass membrane protein
  Function: Catalyzes the transfer of 4-deoxy-4-formamido-L-arabinose from UDP to undecaprenyl phosphate. The modified arabinose is attached to lipid A and is required for resistance to polymyxin and cationic antimicrobial peptides.
  Evidence for the pathway: by sequence model
